Systemic sclerosis: a prototypic multisystem fibrotic disorder
Systemic sclerosis: a prototypic multisystem fibrotic disorder. John Varga, et al. J Clin Invest. 2007 Mar 1;117(3):557-567. PMC1804347, Figure 4

Receptor activation by TGF-β can cause activation of non-SMAD pathways involved in regulating cell proliferation, cytoskeletal rearrangement, ECM synthesis, and apoptosis. Activation of intracellular protein and lipid kinase cascades results in activation of DNA-binding transcription factors and regulation of gene expression. These signal transdution pathways might converge on or interact with the canonical SMAD pathway or operate completely independent of SMAD pathways. AP-1, acivator protein 1; EGR-1, early growth response 1; PAK2, p21-activated kinase 2; ROCK, Rho-associated, coiled-coil containing protein kinase 1; TAB1/2, TAK1-binding protein 1/2; TAK1, TGF-β activated kinase 1.

Automatic matches of the figure's words to Homo sapiens gene names (unchecked): TGFBR1, CDC42, RAC1, RHO, TAB2, TAB1, PAK2, SP1, ETS1, EGR1
